Pathway figure: Mitochondrial impairment and repair in the pathogenesis of systemic lupus erythematosus
Paper: Mitochondrial impairment and repair in the pathogenesis of systemic lupus erythematosus. Like Zhao, et al. Front Immunol. 2022;13:929520. PMC9358979, F1
Automatic matches of the figure's words to Homo sapiens gene names (unchecked): NLRP3, PINK1, IL1B, CGAS
Automatic matches of the figure's words to Mus musculus gene names (unchecked): Nlrp3, Pink1, H20, Cgas, Ifna

Caption: Crosstalk of mitochondria homeostasis and immune signaling. Mitochondria support the major generation of reactive oxygen species(mROS) for modulating various signaling and cellular metabolism. Mitochondria produce ATP through the tricarboxylic acid cycle (TCA) oxidative phosphorylation (OXPHOS) at electron transport chain (ETC) complexes. Detoxify free radicals from ETC complexes reduced by manganese superoxide dismutase (MnSOD) and glutathione peroxidase (GPX) into water (H2O). GPX, as a catalase, also regulates the conversion balance of oxidized glutathione (GSH) and glutathione disulfide (GSSG) in mitochondria. Under the circumstance of oxidative stress that is stimulated by insults and exogenous pathogens, various DNA sensors trigger aberrant mitochondrial function by activation of pattern recognition receptors in the cytosol and mitochondria (e.g. retinoic-acid-inducible protein I (RIG-I), melanoma differentiation-associated protein 5 (MDA-5), and Toll-like receptor(TLR)). Expulsion of highly immunogenic Ox-mtDNA out of mitochondria stimulates AMP-activated protein kinase (AMPK), mammalian target of rapamycin complex 1 (mTORC1), Nucleotide-binding oligomerization domain (NOD)-like receptor pyrin domain-containing protein 3 (NLRP3)-mediated IL-1β and IL-18 production, and cyclic GMP-AMP (cGAS) and the cyclic GMP-AMP receptor stimulator of interferon genes (STING)-dependent IFN-α. Under conditions of nutrient deprivation, AMPK inhibits energy-consuming pathways by mTORC1 for mitophagy activation. The HRES-1/Rab4-mediated dynamin-related protein 1 (Drp1) depletion reverses mitochondrial accumulation via mTOR-independent pathway. Mitochondrial respiration (ETC), mTORC1, and cGAS-STING signaling pathway serve as potential therapy targets. Several medications that targeting mitochondria metabolism process has been observed the therapeutic clinical effectiveness in SLE, including N-acetylcysteine (NAC), Rapamycin, Metformin, Mito Q, Hydroxychloroquine (HCQ), and Idenenone. The voltage-dependent anion selective channel (VDAC) oligomer inhibitor VBIT 4 can inhibit the release of mtDNA. I, II, III, IV, and V represent the electron transport chain complexes I–V. Glutathione reductase (GR).
